Phagosome (SABIO-RK pathway)

1. NADP+ + (4R)-Ipsdienol <-> H+ + NADPH + Ipsdienone
   ipsdienol dehydrogenase (EC 1.1.1.386): Ips pini IDOLDH (G5DGA8)